SynGO synapse annotation of Ap3m2
Organism: Rattus norvegicus
Type: Gene Ontology causal activity model
Rationale: AP3M2 (AP3-μ2) was detected in SV biochemical fractions, but not enriched as compared to the P2 fraction. This protein was also detected in SV biochemical fractions in Takamori et al. 2006 (PMID: 17110340).. Experimental description: M&M: "Brain Synaptosomes and SV Purifications. Synaptosomes (P2') and SVs were purified from whole brain of 4- to 6-wk-old Sprague-Dawley rats following the same protocols used in ref. 2 and previously described in ref. 34 for SV, and in ref. 4 for P2'."

Annotated activities:
1. activity of Ap3m2 [cell fractionation, mass spectrometry: PMID 33376223]
   occurs in: synaptic vesicle [PMID 33376223]

Gene products: Ap3m2